Transcription factor: MAML1 (mastermind like transcriptional coactivator 1)
Species: Homo sapiens
Database: CollecTRI
Content: signed transcription factor to target gene interactions collected from curated and text-mined resources

Activated targets (3):
- NOTCH1 (notch receptor 1): SIGNOR; PMID 12370315
- HES1 (hes family bHLH transcription factor 1): Pavlidis2021; PMID 26225565
- EGR1 (early growth response 1): TRRUST; PMID 23029358

Repressed targets (2):
- HEY1 (hes related family bHLH transcription factor with YRPW motif 1): TRRUST; PMID 18503747
- TNFRSF12A (TNF receptor superfamily member 12A): TRRUST; PMID 18503747
